Relations of Homo sapiens LFNG in INOH, through Pathway Commons
The pairs below are inferred automatically from reactions and complexes. Any citations are for those, not for the pair itself. Where INOH names a whole class, such as kinases, every member is listed, tested or not.

LFNG changes the state of NOTCH1 [PMID 9187150, 9207795, 10734111, 10934472, 10935626, 10935637 and 4 more]; NOTCH2 [PMID 9187150, 9207795, 10734111, 10934472, 10935626, 10935637 and 5 more]; NOTCH3 [PMID 9187150, 9207795, 10734111, 10935626, 10935637, 12464310 and 3 more]; NOTCH4 [PMID 9187150, 9207795, 10734111, 10935626, 10935637, 12464310 and 3 more].